Pathway: L-valine biosynthesis
Organism: Rhodococcus opacus (strain B4)

Class: Amino-acid biosynthesis

Sub-pathway: L-valine from pyruvate
Step 2 of 4: Ketol-acid reductoisomerase (NADP(+)), gene ilvC (ROP_65410), UniProt C1B2M1, EC 1.1.1.86
  (2R)-2,3-dihydroxy-3-methylbutanoate + NADP(+) = (2S)-2-acetolactate + NADPH + H(+) [RHEA:22068]
  (2R,3R)-2,3-dihydroxy-3-methylpentanoate + NADP(+) = (S)-2-ethyl-2-hydroxy-3-oxobutanoate + NADPH + H(+) [RHEA:13493]
  Cofactors: Mg(2+)
  Function: Involved in the biosynthesis of branched-chain amino acids (BCAA). Catalyzes an alkyl-migration followed by a ketol-acid reduction of (S)-2-acetolactate (S2AL) to yield (R)-2,3-dihydroxy-isovalerate. In the isomerase reaction, S2AL is rearranged via a Mg-dependent methyl migration to produce 3-hydroxy-3-methyl-2-ketobutyrate (HMKB). In the reductase reaction, this 2-ketoacid undergoes a metal-dependent reduction by NADPH to yield (R)-2,3-dihydroxy-isovalerate.
  Evidence for the pathway: by sequence model
